# Aortic Rupture
Organism: Homo sapiens
Source: DisGeNet, disease

Members (5):
1. ATP7A, FBN1, MMP2, MMP9, VKORC1